Possible Homo sapiens genes, matched automatically to the figure's text: MYD88, IRF3, MUC1, TLR5, TLR3

Caption: Schematic representation of the negative regulation of TLR3 and TLR5 signaling by MUC1. TLR3 expressed in endosomes by airway epithelial cells senses viral-derived dsRNA and triggers TRIF-dependent signaling pathways to induce inflammation and apoptosis. TLR5 expressed on the surface of these same cells senses bacterial flagellin and triggers a myeloid differentiation primary response gene 88 (MyD88)-dependent signaling pathway to induce inflammation. During this early stage of inflammation, MUC1 expression is relatively low. TNF-α produced during the ongoing inflammatory response up-regulates MUC1 expression. The TLR3 and TLR5 signaling pathways are subsequently inhibited through interaction of the MUC1 CT with the respective cytoplasmic domains of TLR3 and TLR5.
Paper: MUC1 Regulates Epithelial Inflammation and Apoptosis by PolyI:C through Inhibition of Toll/IL-1 Receptor-Domain–Containing Adapter-Inducing IFN-β (TRIF) Recruitment to Toll-like Receptor 3. Kosuke Kato, et al. Am J Respir Cell Mol Biol. 2014 Sep;51(3):446-454. PMC4189494, F6
Pathway figure: Schematic representation of the negative regulation of TLR3 and TLR5 signaling by MUC1
